RBM10: pathway-derived functional interactions
Reactome functional interaction network. Organism: Homo sapiens.

RBM10 acts on [catalysis, same complex, shared input] ACIN1, AQR, BCAS2, BUD13, BUD31, C9ORF78, CACTIN, CASC3, CCAR1, CCDC12, CDC40, CDC5L, CHERP, CRNKL1, CTNNBL1, CWC15, CWC22, CWC25, CWC27, DDX41, DDX42, DDX46, DHX16, DHX35, DHX38, DHX8, DNAJC8, EIF4A3, FAM32A, FAM50A, GPATCH1, GPKOW, HSPA8, ISY1, LENG1, MAGOH, MAGOHB, MFAP1, NKAP, NSRP1, PHF5A, PLRG1, PNN, PPIE, PPIG, PPIL1, PPIL2, PPIL3, PPIL4, PPP1R8, PPWD1, PRCC, PRKRIP1, PRPF18, PRPF19, PRPF38A, PUF60, RBM17, RBM22, RBM5, RBM8A, RBMX2, RNF113A, RNPS1, SAP18, SDE2, SF3A1, SF3A2, SF3A3, SF3B1, SF3B2, SF3B3, SF3B4, SF3B5, SF3B6, SLU7, SMNDC1, SNIP1, SNRPA1, SNRPB2, SNRPN, SNW1, STEEP1, SYF2, TCERG1, U2SURP, UBL5, UPF3B, WBP4, WDR70, XAB2, YJU2, ZMAT2, ZNF830.
RBM10 acts on [catalysis, shared input] CWF19L2, GCFC2, TFIP11.
RBM10 acts on and is acted on by [catalysis, same complex, shared input] DHX15, PQBP1, SNRPB, SNRPD1, SNRPD2, SNRPD3, SNRPE, SNRPF, SNRPG, WBP11.
RBM10 is functionally linked, without direction, to [same complex, shared input] ALYREF, DDX23, DDX39B, DDX5, DHX9, EFTUD2, GTF2F1, GTF2F2, HTATSF1, IK, LSM2, LSM3, LSM4, LSM5, LSM6, LSM7, LSM8, LUC7L3, MTREX, NCBP1, NCBP2, POLR2A, POLR2B, POLR2C, POLR2D, POLR2E, POLR2F, POLR2G, POLR2H, POLR2I, POLR2J, POLR2K, POLR2L, PPIH, PRP4K, PRPF3, PRPF31, PRPF4, PRPF40A, PRPF6, PRPF8, RBM25, RBM39, RBM42, RBM7, SART1, SF1, SMU1, SNRNP200, SNRNP27, SNRNP40, SNRNP70, SNRPA, SNRPC, SNU13, SRRM1, SRRM2, SRRT, SUGP1, TXNL4A, U2AF1, U2AF1L4, U2AF2, USP39.